Curated chemical-gene interactions, Comparative Toxicogenomics Database
Organism: Homo sapiens

Effects on cell and tissue processes:
- [Sodium Dodecyl Sulfate results in decreased regulation of lipid localization] which results in increased secretion of the compound, in Epithelium, Corneal, Cells, Cultured (PMID 29155129)

Compound: N-stearoylsphingomyelin (MeSH C033173)
